AGE1, Age1p (Saccharomyces cerevisiae S288c)

Lipid-related gene in the LIPID MAPS Proteome Database (LMP007250). Gene ID 852136. UniProt Q04412.

Synonyms: SAT1
Alternate names: Age1p
Function: GTPase-activating protein (GAP) for the ADP ribosylation factors ARF1 and ARF2. May be involved in the endocytic pathway. {ECO:0000269 PubMed:12627398, ECO:0000269 PubMed:9677411}.
Similarity: Contains 1 Arf-GAP domain. {ECO:0000255 PROSITE- ProRule:PRU00288}.
Subcellular Location: Cytoplasm {ECO:0000269 PubMed:14562095}.
GO function: ARF GTPase activator activity (IDA); phospholipid binding (IDA); zinc ion binding (IEA)
GO process: ER to Golgi vesicle-mediated transport (IGI); intra-Golgi vesicle-mediated transport (IGI); positive regulation of GTPase activity (IDA); protein transport (IEA); regulation of ARF GTPase activity (IEA)
GO component: endosome (IDA); trans-Golgi network (IDA)
Domains: Arf GTPase activating protein